Reaction: 2-polyprenyl-3-methyl-6-methoxy-1,4-benzoquinone,acceptor:oxygen oxidoreductase (5-hydroxylating)
KEGG reaction R08775

Equation
2-Polyprenyl-3-methyl-6-methoxy-1,4-benzoquinone + Reduced acceptor + Oxygen <=> 2-Polyprenyl-3-methyl-5-hydroxy-6-methoxy-1,4-benzoquinone + Acceptor + H2O

Substrate-product pairs
* 2-Polyprenyl-3-methyl-6-methoxy-1,4-benzoquinone / 2-Polyprenyl-3-methyl-5-hydroxy-6-methoxy-1,4-benzoquinone (RC01254)

Pathways
* Ubiquinone and other terpenoid-quinone biosynthesis (map00130)
* Metabolic pathways (map01100)
* Biosynthesis of secondary metabolites (map01110)

Modules
* Ubiquinone biosynthesis, prokaryotes, chorismate => ubiquinone (M00117)
* Ubiquinone biosynthesis, eukaryotes, 4-hydroxybenzoate => ubiquinone (M00128)

Enzymes
* (EC 1.14.13.-)

Orthologs
* 3-demethoxyubiquinol 3-hydroxylase (ubiF, K03184): E. coli ubiF
* 3-demethoxyubiquinol 3-hydroxylase (coq7, K06134): human COQ7; budding yeast CAT5

Comment
* general reaction (see R04984 R06146, n=5-9)
